DTNBP1 (Homo sapiens): relations recorded in PhosphoSitePlus

DTNBP1 has its phosphorylation controlled by VRK2 [PMID 23312004, 24782546, 27251275, 30062698].